Relations of Homo sapiens CIAO2B in Comparative Toxicogenomics Database, through Pathway Commons
Gene-to-gene relations here were derived automatically, often by joining two papers through a shared chemical. They need not mean that one gene acts on the other.

CIAO2B has its state changed by AQP7 [PMID 11972053, 32406909]; AQP9 [PMID 11972053, 19341753, 32406909]; AS3MT [PMID 28537708, 32406909]; CTSL [PMID 23968587, 32406909]; GSTO1 [PMID 16930657, 32406909]; PNP [PMID 12928150, 19248796, 32406909]; SLCO1B1 [PMID 16479312, 32406909].
CIAO2B is affected by CGP 52608 [PMID 28238834]; Delta(9)-tetrahydrocannabinol [PMID 29691375]; Lactic Acid [PMID 30851411]; N(alpha)-methyl-L-tryptophan [PMID 31054353]; Vitamin E [PMID 19244175]; aflatoxin B1 [PMID 27153756]; aristolochic acid A [PMID 33212167]; arsenite(3-) [PMID 32406909]; benzo[a]pyrene [PMID 27901495]; bisphenol A [PMID 30903817]; cobalt dichloride [PMID 19376846]; doxorubicin [PMID 29803840]; ivermectin [PMID 32959892]; pyrimidifen [PMID 33512557]; rotenone [PMID 33512557]; sunitinib [PMID 31533062]; valproic acid [PMID 23179753, 25979313, 29154799].
CIAO2B is in a complex with G3BP1; RORA.